JUN
Signalling relations curated in SPIKE. Organism: Homo sapiens.
JUN components of AP-1

Family with members: JUN, JUNB, JUND
Downstream: JUN activates (+) PTGS2 by transcription regulation [Naor 2007, PMID 17138645]